Relations of Homo sapiens ACER1 in HumanCyc, through Pathway Commons
These relations were computed from reaction records, so a cited paper may support only one of the underlying steps.

ACER1 catalyses a step that follows the step catalysed by DEGS1; GALC; GBA1; GBA2; GBA3 [PMID 17595169]; LCT [PMID 6790523].
ACER1 catalyses a step that precedes the step catalysed by CERS3 [PMID 22038835].